TPRXL: innate immunity interactions
Curated in InnateDB. Organism: Homo sapiens.

- APP physically associates with TPRXL (physical association). protein array, PMID 21832049